Organism: Synechococcus sp. (strain CC9902)

Sub-pathway: L-seryl-tRNA(Sec) from L-serine and tRNA(Sec)
Step 1 of 1: Serine--tRNA ligase, gene serS (Syncc9902_1791), UniProt Q3AV47, EC 6.1.1.11
  tRNA(Ser) + L-serine + ATP = L-seryl-tRNA(Ser) + AMP + diphosphate + H(+) [RHEA:12292]
  tRNA(Sec) + L-serine + ATP = L-seryl-tRNA(Sec) + AMP + diphosphate + H(+) [RHEA:42580]
  Location: Cytoplasm
  Evidence for the pathway: by sequence model

Pathway: selenocysteinyl-tRNA(Sec) biosynthesis (aminoacyl-trna biosynthesis) in Synechococcus sp. (strain CC9902).
